zaprinast
Homo sapiens, Comparative Toxicogenomics Database, MeSH C011145

Zaprinast affects the localization of protein:
- GPR35 (PMID 22967846)

Interactions in context:
- zaprinast promotes the reaction [VEGFA protein results in increased expression of ACE protein] (PMID 11158990)
- 2-hydroxy-4-(4-(5-(2-methyl-3-phenylprop-2-enylidene)-4-oxo-2-sulfanylidene-1,3-thiazolidin-3-yl)butanoylamino)benzoic acid inhibits the reaction [zaprinast affects the localization of GPR35 protein] (PMID 22967846)
- 2-hydroxy-4-(4-(5-(2-methyl-3-phenylprop-2-enylidene)-4-oxo-2-sulfanylidene-1,3-thiazolidin-3-yl)butanoylamino)benzoic acid inhibits the reaction [zaprinast binds to and results in increased activity of GPR35 protein] (PMID 22967846)
- methyl 5-((tert-butylcarbamothioylhydrazinylidene)methyl)-1-(2,4-difluorophenyl)pyrazole-4-carboxylate inhibits the reaction [zaprinast affects the localization of GPR35 protein] (PMID 22967846)
- methyl 5-((tert-butylcarbamothioylhydrazinylidene)methyl)-1-(2,4-difluorophenyl)pyrazole-4-carboxylate inhibits the reaction [zaprinast binds to and results in increased activity of GPR35 protein] (PMID 22967846)
- zaprinast binds to and results in increased activity of GPR35 protein (PMID 20826425, 20919992, 21950657)
- Pertussis Toxin inhibits the reaction [zaprinast results in increased phosphorylation of and results in increased activity of MAPK1 protein] (PMID 20826425)
- zaprinast results in increased phosphorylation of and results in increased activity of MAPK1 protein (PMID 20826425)
- Pertussis Toxin inhibits the reaction [zaprinast results in increased phosphorylation of and results in increased activity of MAPK3 protein] (PMID 20826425)
- zaprinast results in increased phosphorylation of and results in increased activity of MAPK3 protein (PMID 20826425)
- zaprinast inhibits the reaction [PDE11A protein results in increased hydrolysis of Cyclic GMP] (PMID 10725373)
- zaprinast inhibits the reaction [PDE9A protein results in increased hydrolysis of Cyclic GMP] (PMID 9624146)

Effects on cell and tissue processes:
- zaprinast results in decreased positive regulation of cyclic-nucleotide phosphodiesterase activity, in Neutrophils, Cells, Cultured (PMID 21457779)
- [zaprinast results in decreased positive regulation of cyclic-nucleotide phosphodiesterase activity] which results in increased abundance of Cyclic GMP, in Neutrophils, Cells, Cultured (PMID 21457779)
- zaprinast results in decreased xenobiotic transmembrane transport, in HEK293 Cells, Cell-Free System (PMID 15897250)
- [zaprinast results in decreased xenobiotic transmembrane transport] which results in decreased export of Fluorodeoxyuridylate, in HEK293 Cells, Cell-Free System (PMID 15897250)
